Pathway figure: Predicted arsenic resistance pathway in R
Paper: Identification of Resistance Genes and Response to Arsenic in Rhodococcus aetherivorans BCP1. Andrea Firrincieli, et al. Front Microbiol. 2019;10:888. PMC6514093, F3
Automatic matches of the figure's words to Homo sapiens gene names (unchecked): ARSC2, C3, MTR

Caption: Predicted arsenic resistance pathway in R. aetherivorans BCP1 involving the NADPH-TrxR-Trx (indicated in red) and the NADPH-MSH-Mrx1 (indicated in blue) redox systems. In the MSH/ Mrx-dependent pathway (reactions from 1 to 4 on the left), a sulfide bond is generated between the As(V) and the thiol group of a cysteine in the MSH/ Mrx-dependent ArsC active site. MSH reduces the disulfide bond forming a mycothiol-arsenate conjugate [MS-As(V)] (reaction 1), which is reduced by mycoredoxin 1 (Mrx1) releasing As(III) and a mycothiol-mycoredoxin mixed disulfide conjugate (Mrx1-S-SM) (reaction 2). The mycothiol is recovered via MSH/MTR-pathway in which the disulfide bond Mrx1-S-SM is reduced by a second MSH (reaction 3), forming the mycothione (MS-SM) that is further reduced into mycothiols by the mycothione reductase (reaction 4). In the NADPH-TrxR-Trx pathway (reactions from 5 to 7 on the right), the sulfide bond between As(V) and the Trx-dependent ArsC proteins (reaction 5) is reduced through a thioredoxin system (possibly a DUF2703-containing protein in BCP1) with the release of As(III) (reaction 6). The reduction of the thiol-disulfide bond between the ArsC and Trx (ArsC-S-S-Trx) is catalyzed by a thioredoxin reductase (TrxR) (reaction 7). JGI locus tag and GenBank access codes: Mycoredoxin Mrx1 (Ga0035244_037036; N505_RS14145), ArsC1 (Ga0035244_05157; N505_RS21275), ArsC2 (Ga0035244_06161; N505_RS21290), ArsC3 (Ga0035244_05160; N505_RS21295), Mycothione reductase Mtr (Ga0035244_02642; N505_RS08670), DUF2703 (Ga0035244_05162; N505_RS21300), Thioredoxin reductase TrxR (Ga0035244_05792; N505_RS24495).
